Organism: Vibrio fischeri ES114
Source: RegPrecise 3
Regulator type: Transcription factor
Regulation mode: repressor
Size: 11 genes in 6 operons
Method: comparative genomics reconstruction; positions are relative to the first gene's start codon

Regulated operons:
Operon znuC-znuB
  Site: AAAATGTTACATTATAACACTTA at -50 (score 6.6)
  znuC (VF_0829): Zinc ABC transporter, ATP-binding protein ZnuC
  znuB (VF_0828): Zinc ABC transporter, inner membrane permease protein ZnuB
Operon znuC-znuB
  Site: GTTATGTTATAACATAACAATTA at -90 (score 6.7)
  znuC (VF_2367): Zinc ABC transporter, ATP-binding protein ZnuC
  znuB (VF_2368): Zinc ABC transporter, inner membrane permease protein ZnuB
Operon zbp
  Site: AAAATGTTATATTATTACATTTA at -389 (score 6.4)
  zbp (VF_0328): Predicted zinc-binding protein
Operon znuA
  Site: TAAGTGTTATAATGTAACATTTT at -61 (score 6.5)
  znuA (VF_0830): Zinc ABC transporter, periplasmic-binding protein ZnuA
Operon znuA
  Site: GTTATGTTATAACATAACAATTA at -79 (score 6.7)
  znuA (VF_2366): Zinc ABC transporter, periplasmic-binding protein ZnuA
Operon zbp-VV1_0719-VC2554-VC2555
  Site: AAAATGTTATATTATTACATTTA at -389 (score 6.4)
  zbp (VF_0328): Predicted zinc-binding protein
  VV1_0719 (VF_0327): ABC-type antimicrobial peptide transport system, ATPase component
  VC2554 (VF_0326): ABC-type antimicrobial peptide transport system, permease component
  VC2555 (VF_0325): FIG003461: hypothetical protein

Regulon: Zur regulon
Biological process: Zinc homeostasis
Effector: Zinc ion, (Zn2+)
Regulator family: FUR
Regulator locus tag: VF_0306
Regulog: Zur - Vibrionales
